Organism: Staphylococcus haemolyticus JCSC1435
EC: 5.3.1.6
Specific function: Catalyzes the reversible conversion of ribose-5-phosphate to ribulose 5-phosphate.
Domains: Rib_5-P_isom_A (PF06026)

Pathways
Biosynthesis of amino acids (map01230); Biosynthesis of secondary metabolites (map01110); Carbon metabolism (map01200); Microbial metabolism in diverse environments (map01120); Pentose phosphate pathway (map00030)

Associated metabolites
ribose-5-phosphate

Gene Ontology
Biological process: pentose-phosphate shunt, non-oxidative branch
Molecular function: ribose-5-phosphate isomerase activity

References
PMID 16237012

Protein: Ribose-5-phosphate isomerase A (gene RPIA, UniProt Q4L8J6, HMDBP14165); also called Phosphoriboisomerase A, PRI